Reaction: 10methyl stearyoyl-ACP + 1-hexadecanoyl-sn-glycerol 3-phosphate = ACP + 1-2-sn-glycerol-3-phosphate-C16-C19
Not balanced or not checked.

The same reaction in each source database:
- ModelSEED: H+ + 1-hexadecanoyl-sn-glycerol 3-phosphate + 10methyl stearyoyl-ACP = ACP + 1-2-sn-glycerol-3-phosphate-C16-C19

Names: 1-hexadecanoyl-sn-glycerol-3-phosphate-O-acyltransferase; AGPAT160190

Source identifiers: ModelSEED rxn13425
MetaNetX MNXR137469
